Transcription factor: PKNOX1 (PBX/knotted 1 homeobox 1)
Species: Homo sapiens
Database: HTRIdb
Content: experimentally verified transcription factor binding to human genes, grouped by technique and paper

Electrophoretic Mobility Shift Assay, PMID 12065766 (1):
UGT2B17
